Reaction: 2 4 dihydroxy hept 2 ene 1 7 dioic acid (MNXM1093168) = 2 oxo hept 3 ene 1 7 dioic acid (MNXM1093492) + H2O (WATER)
Not balanced or not checked.

The same reaction in each source database:
- BiGG: 2 4 dihydroxy hept 2 ene 1 7 dioic acid C7H10O6 = H2O H2O + 2 oxo hept 3 ene 1 7 dioic acid C7H8O5

Names: hydratase

Source identifiers: BiGG OHEDH_1
MetaNetX MNXR160171
